References for The P-type ATPase (P-ATPase) Superfamily (TC 3.A.3) (part 2 of 4)
============================================================

Gan-Or Z., Dion PA. and Rouleau GA. (201). Genetic perspective on the role of the autophagy-lysosome pathway in Parkinson disease. Autophagy. 11(9):1443-57.
Gao, Y., F. Li, R. Luo, G. Chen, D. Li, D. Wang, and Q. Wang. (2024). [Clinical features of CAPOS syndrome caused by maternal gene variation: a case report]. Lin Chuang Er Bi Yan Hou Tou Jing Wai Ke Za Zhi 38: 73-76.
Garcia, A., N.D. Eljack, M.A. Sani, F. Separovic, H.H. Rasmussen, W. Kopec, H. Khandelia, F. Cornelius, and R.J. Clarke. (2015). Membrane accessibility of glutathione. Biochim. Biophys. Acta. 1848: 2430-2436.
Gaschignard, G., M. Millet, A. Bruley, K. Benzerara, M. Dezi, F. Skouri-Panet, E. Duprat, and I. Callebaut. (2024). AlphaFold2-guided description of CoBaHMA, a novel family of bacterial domains within the heavy-metal-associated superfamily. Proteins 92: 776-794.
Gassel, M., T. Möllenkamp, W. Puppe, and K. Altendorf. (1999). The KdpF subunit is part of the K(+)-translocating Kdp complex of Escherichia coli and is responsible for stabilization of the complex in vitro. J. Biol. Chem. 274: 37901-7.
Geering, K. (1991). The functional role of the β-subunit in the maturation and intracellular transport of Na,K-ATPase. FEBS Lett. 285: 189-193.
Geering, K. (2000). Topogenic motifs in P-type ATPases. J. Memb. Biol. 174: 181-190.
Gerencser, G.A. (1993). A novel P-type Cl- stimulated ATPase: phosphorylation and specificity. Biochem. Biophys. Res. Commun. 196: 1188-1194.
Geurts, M.M.G., J.D. Clausen, B. Arnou, C. Montigny, G. Lenoir, R.A. Corey, C. Jaxel, J.V. Møller, P. Nissen, J.P. Andersen, M. le Maire, and M. Bublitz. (2020). The SERCA residue Glu340 mediates interdomain communication that guides Ca transport. Proc. Natl. Acad. Sci. USA 117: 31114-31122.
Giacomello, M., A. De Mario, C. Scarlatti, S. Primerano, and E. Carafoli. (2013). Plasma membrane calcium ATPases and related disorders. Int J Biochem. Cell Biol. 45: 753-762.
Godic, A., M. Strazisar, A. Zupan, B. Korosec, A. Kansky, and D. Glavac. (2010). Darier disease in Slovenia: spectrum of ATP2A2 mutations and relation to patients' phenotypes. Eur J Dermatol 20: 271-275.
Gomès, E., M.K. Jakobsen, K.B. Axelsen, M. Geisler, and M.G. Palmgren. (2000). Chilling tolerance in Arabidopsis involves ALA1, a member of a new family of putative aminophospholipid translocases. Plant Cell 12: 2441-2454.
Gong, D., X. Chi, K. Ren, G. Huang, G. Zhou, N. Yan, J. Lei, and Q. Zhou. (2018). Structure of the human plasma membrane Ca-ATPase 1 in complex with its obligatory subunit neuroplastin. Nat Commun 9: 3623.
Gonnot, F., L. Boulogne, C. Brun, M. Dia, Y. Gouriou, G. Bidaux, C. Chouabe, C. Crola Da Silva, S. Ducreux, B. Pillot, A. Kaczmarczyk, C. Leon, S. Chanon, C. Perret, F. Sciandra, T. Dargar, V. Gache, F. Farhat, L. Sebbag, T. Bochaton, H. Thibault, M. Ovize, M. Paillard, and L. Gomez. (2023). SERCA2 phosphorylation at serine 663 is a key regulator of Ca homeostasis in heart diseases. Nat Commun 14: 3346.
González-Guerrero, M. and J.M. Argüello. (2008). Mechanism of Cu+-transporting ATPases: soluble Cu+ chaperones directly transfer Cu+ to transmembrane transport sites. Proc. Natl. Acad. Sci. USA 105: 5992-5997.
González-Guerrero, M., D. Raimunda, X. Cheng, and J.M. Argüello. (2010). Distinct functional roles of homologous Cu+ efflux ATPases in Pseudomonas aeruginosa. Mol. Microbiol. 78: 1246-1258.
Gorski PA., Glaves JP., Vangheluwe P. and Young HS. (2013). Sarco(endo)plasmic reticulum calcium ATPase (SERCA) inhibition by sarcolipin is encoded in its luminal tail. J Biol Chem. 288(12):8456-67.
Gorski, P.A., A. Lee, P. Lee, J.G. Oh, P. Vangheluwe, K. Ishikawa, R. Hajjar, and C. Kho. (2023). Identification and Characterization of p300-Mediated Lysine Residues in Cardiac SERCA2a. Int J Mol Sci 24:.
Gorski, P.A., C.A. Trieber, E. Larivière, M. Schuermans, F. Wuytack, H.S. Young, and P. Vangheluwe. (2012). Transmembrane helix 11 is a genuine regulator of the endoplasmic reticulum Ca2+ pump and acts as a functional parallel of β-subunit on α-Na+,K+-ATPase. J. Biol. Chem. 287: 19876-19885.
Gourdon, P., O. Sitsel, J. Lykkegaard Karlsen, L. Birk Møller, and P. Nissen. (2012). Structural models of the human copper P-type ATPases ATP7A and ATP7B. Biol Chem 393: 205-216.
Gourdon, P., X.Y. Liu, T. Skjørringe, J.P. Morth, L.B. Møller, B.P. Pedersen, and P. Nissen. (2011). Crystal structure of a copper-transporting PIB-type ATPase. Nature 475: 59-64.
Greenough, M., L. Pase, I. Voskoboinik, M.J. Petris, A.W. O''Brien, and J. Camakaris. (2004). Signals regulating trafficking of Menkes (MNK; ATP7A) copper-translocating P-type ATPase in polarized MDCK cells. Am. J. Physiol. Cell Physiol. 287: C1463-1471.
Greie, J.C., and K. Altendorf. (2007). The K+-translocating KdpFABC complex from Escherichia coli: A P-type ATPase with unique features. J. Bioenerg. Biomembr. 39: 397-402.
Greiner, T., A. Moroni, J.L. Van Etten, and G. Thiel. (2018). Genes for Membrane Transport Proteins: Not So Rare in Viruses. Viruses 10:.
Grenon, P., G.R. Corradi, G.D. Petrovich, L.R. Mazzitelli, and H.P. Adamo. (2021). The Spf1p P5A-ATPase "arm-like" domain is not essential for ATP hydrolysis but its deletion impairs autophosphorylation. Biochem. Biophys. Res. Commun. 563: 113-118.
Gromadzka, G., A. Antos, Z. Sorysz, and T. Litwin. (2024). Psychiatric Symptoms in Wilson''s Disease-Consequence of Gene Mutations or Just Coincidence?-Possible Causal Cascades and Molecular Pathways. Int J Mol Sci 25:.
Guerra, F. and A.N. Bondar. (2015). Dynamics of the Plasma Membrane Proton Pump. J. Membr. Biol. 248: 443-453.
Gulsevin, A., A.M. Glazer, T. Shields, B.M. Kroncke, D.M. Roden, and J. Meiler. (2022). Veratridine Can Bind to a Site at the Mouth of the Channel Pore at Human Cardiac Sodium Channel Na1.5. Int J Mol Sci 23:.
Guo, Z., J. Lu, X. Wang, B. Zhan, W. Li, and S.W. Ding. (2017). Lipid flippases promote antiviral silencing and the biogenesis of viral and host siRNAs in Arabidopsis. Proc. Natl. Acad. Sci. USA 114: 1377-1382.
Gupta, A., K. Matsui, J.-F. Lo, and S. Silver. (1999). Molecular basis for resistance to silver cations in Salmonella. Nature Med. 5: 183-188.
Habeck, M., E. Kapri-Pardes, M. Sharon, and S.J. Karlish. (2017). Specific phospholipid binding to Na,K-ATPase at two distinct sites. Proc. Natl. Acad. Sci. USA 114: 2904-2909.
Hao, Z., S. Chen, and D.B. Wilson. (1999). Cloning, expression, and characterization of cadmium and manganese uptake genes from Lactobacillus plantarum. Appl. Environ. Microbiol. 65: 4746-4752.
Harper J.F., B. Hong, I. Hwang, H.Q. Guo, R. Stoddard, J.F. Huang, M.G. Palmgren, H. Sze. (1998). A novel calmodulin-regulated Ca2+-ATPase (ACA2) from Arabidopsis with an N-terminal autoinhibitory domain. J. Biol. Chem. 273: 1099-1106.
Hasman, H., (2005). The tcrB gene is part of the tcrYAZB operon conferring copper resistance in Enterococcus faecium and Enterococcus faecalis. Microbiol. 151: 3019-3025.
Hassani, B.K., C. Astier, W. Nitschke, and S. Ouchane. (2010). CtpA, a copper-translocating P-type ATPase involved in the biogenesis of multiple copper-requiring enzymes. J. Biol. Chem. 285: 19330-19337.
Hatori, Y., D. Lewis, C. Toyoshima, and G. Inesi. (2009). Reaction cycle of Thermotoga maritima copper ATPase and conformational characterization of catalytically deficient mutants. Biochemistry 48: 4871-4880.
Hauck, C. and W.H. Frishman. (2012). Systemic hypertension: the roles of salt, vascular Na+/K+ ATPase and the endogenous glycosides, ouabain and marinobufagenin. Cardiol Rev 20: 130-138.
Haupt, M., M. Bramkamp, M. Coles, H. Kessler, and K. Altendorf. (2005). Prokaryotic Kdp-ATPase: recent insights into the structure and function of KdpB. J. Mol. Microbiol. Biotechnol. 10: 120-131.
Heitkamp, T., R. Kalinowski, B. Böttcher, M. Börsch, K. Altendorf, and J.C. Greie. (2008). K(+)-translocating KdpFABC P-type ATPase from Escherichia coli acts as a functional and structural dimer. Biochemistry 47: 3564-75.
Herrmann, L., D. Schwan, R. Garner, H.L.T. Mobley, R. Haas, K.P. Schäfer, and K. Melchers. (1999). Heliocobacter pylori cadA encodes an essential Cd(II)-Zn(II)-Co(II) resistance factor influencing urease activity. Mol. Microbiol. 33: 524-536.
Hilbers, F., W. Kopec, T.J. Isaksen, T.H. Holm, K. Lykke-Hartmann, P. Nissen, H. Khandelia, and H. Poulsen. (2016). Tuning of the Na,K-ATPase by the beta subunit. Sci Rep 6: 20442.
Hiraizumi, M., K. Yamashita, T. Nishizawa, and O. Nureki. (2019). Cryo-EM structures capture the transport cycle of the P4-ATPase flippase. Science 365: 1149-1155.
Hložková, K., J. Suman, H. Strnad, T. Ruml, V. Paces, and P. Kotrba. (2013). Characterization of pbt genes conferring increased Pb2+ and Cd2+ tolerance upon Achromobacter xylosoxidans A8. Res. Microbiol. 164: 1009-1018.
Hoffmann, R.D., L.I. Olsen, C.V. Ezike, J.T. Pedersen, R. Manstretta, R.L. Lopez-Marques, and M. Palmgren. (2018). Roles of plasma membrane proton ATPases AHA2 and AHA7 in normal growth of roots and root hairs in Arabidopsis thaliana. Physiol Plant. [Epub: Ahead of Print]
Holm, R., J. Khandelwal, A.P. Einholm, J.P. Andersen, P. Artigas, and B. Vilsen. (2017). Arginine substitution of a cysteine in transmembrane helix M8 converts Na+,K+-ATPase to an electroneutral pump similar to H+,K+-ATPase. Proc. Natl. Acad. Sci. USA 114: 316-321.
Holmgren, M., J. Wagg, F. Bezanilla, R.F. Rakowski, P. De Weer, and D.C. Gadsby. (2000). Three distinct and sequential steps in the release of sodium ions by the Na+/K+-ATPase. Nature 403: 898.
Homareda, H., M. Otsu, S. Yamamoto, M. Ushimaru, S. Ito, T. Fukutomi, T. Jo, Y. Eishi, and Y. Hara. (2017). A possible mechanism for low affinity of silkworm Na/K-ATPase for K. J. Bioenerg. Biomembr. 49: 463-472.
Hoppen, C. and G. Groth. (2020). Novel insights into the transfer routes of the essential copper cofactor to the ethylene plant hormone receptor family. Plant Signal Behav 15: 1716512.
Hou, Z. and B. Mitra. (2003). The metal specificity and selectivity of ZntA from Escherichia coli using the acylphosphate intermediate. J. Biol. Chem. 278: 28455-28461.
Hou, Z.-J., S. Narindrasorasak, B. Bhushan, B. Sarkar, and B. Mitra. (2001). Functional analysis of chimeric proteins of the Wilson Cu(I)-ATPase (ATP7B) and ZntA, a Pb(II)/Zn(II)/Cd(II)-ATPase from Escherichia coli. J. Biol. Chem. 276: 40858-40863.
Houdou, M., E. Lebredonchel, A. Garat, S. Duvet, D. Legrand, V. Decool, A. Klein, M. Ouzzine, B. Gasnier, S. Potelle, and F. Foulquier. (2019). Involvement of thapsigargin- and cyclopiazonic acid-sensitive pumps in the rescue of TMEM165-associated glycosylation defects by Mn. FASEB J. 33: 2669-2679.
Hu, G. and J.W. Kronstad. (2010). A putative P-type ATPase, Apt1, is involved in stress tolerance and virulence in Cryptococcus neoformans. Eukaryot. Cell. 9: 74-83.
Huang L., T. Berkelman, A.E. Franklin, N.E. Hoffman. (1993). Characterization of a gene encoding a Ca2+-ATPase-like protein in the plastid envelope. Proc Natl Acad Sci U.S.A. 90: 10066-10070.
Huang, C.S., B.P. Pedersen, and D.L. Stokes. (2017). Crystal structure of the potassium-importing KdpFABC membrane complex. Nature 546: 681-685.
Huang, J., X. Xuan, D. Xu, and Y. Wen. (2024). Dual-Mediated Roles of H-ATPase in Alleviating the Phytotoxicity of Imazethapyr to Nontarget Wheat. J Agric Food Chem 72: 19333-19341.
Huang, S., W. Dong, X. Lin, and J. Bian. (2024). Na+/K+-ATPase: ion pump, signal transducer, or cytoprotective protein, and novel biological functions. Neural Regen Res 19: 2684-2697.
Huang, Y., M. Takar, J.T. Best, and T.R. Graham. (2019). Conserved mechanism of phospholipid substrate recognition by the P4-ATPase Neo1 from Saccharomyces cerevisiae. Biochim. Biophys. Acta. Mol. Cell Biol. Lipids 1865: 158581. [Epub: Ahead of Print]
Hynninen, A., T. Touzé, L. Pitkänen, D. Mengin-Lecreulx, and M. Virta. (2009). An efflux transporter PbrA and a phosphatase PbrB cooperate in a lead-resistance mechanism in bacteria. Mol. Microbiol. 74: 384-394.
Inagaki, C., M. Hara, and X.T. Zeng. (1996). A Cl- pump in rat brain neurons. J. Exp. Zool. 275: 262-268.
Inoue, M., N. Sakuta, S. Watanabe, Y. Zhang, K. Yoshikaie, Y. Tanaka, R. Ushioda, Y. Kato, J. Takagi, T. Tsukazaki, K. Nagata, and K. Inaba. (2019). Structural Basis of Sarco/Endoplasmic Reticulum Ca-ATPase 2b Regulation via Transmembrane Helix Interplay. Cell Rep 27: 1221-1230.e3.
Ipsen, J.&.#.2.1.6.;. and D.M. Sørensen. (2022). ATP hydrolytic activity of purified Spf1p correlate with micellar lipid fluidity and is dependent on conserved residues in transmembrane helix M1. PLoS One 17: e0274908.
Irzik, K., J. Pfrötzschner, T. Goss, F. Ahnert, M. Haupt, and J.C. Greie. (2011). The KdpC subunit of the Escherichia coli K+-transporting KdpB P-type ATPase acts as a catalytic chaperone. FEBS J. 278: 3041-3053.
Ishihara, N., H. Inagaki, M. Miyake, Y. Kawamura, T. Yoshikawa, and H. Kurahashi. (2019). A case of early onset life-threatening epilepsy associated with a novel ATP1A3 gene variant. Brain Dev 41: 285-291.
Jakobsen, M.K., L.R. Poulsen, A. Schulz, P. Fleurat-Lessard, A. Møller, S. Husted, M. Schiøtt, A. Amtmann, and M.G. Palmgren. (2005). Pollen development and fertilization in Arabidopsis is dependent on the MALE GAMETOGENESIS IMPAIRED ANTHERS gene encoding a type V P-type ATPase. Genes Dev. 19: 2757-2769.
Jensen, M.S., S.R. Costa, A.S. Duelli, P.A. Andersen, L.R. Poulsen, L.D. Stanchev, P. Gourdon, M. Palmgren, T. Günther Pomorski, and R.L. López-Marqués. (2017). Phospholipid flipping involves a central cavity in P4 ATPases. Sci Rep 7: 17621.
Jeong, J., K. Yoo, J. Lee, J.H. Shin, J. Choi, and J. Wysolmerski. (2025). Erbin interacts with NHERF1 and Ezrin to stabilize a membrane ErbB2 signaling complex in HER2-positive breast cancer. Breast Cancer Res 27: 85.
Ji, J., M.K. Cui, R. Zou, M.Z. Wu, M.X. Ge, J. Li, and Z.R. Zhang. (2024). An ATP13A1-assisted topogenesis pathway for folding multi-spanning membrane proteins. Mol. Cell 84: 1917-1931.e15.
Jin, H., A. Liu, A.C. Chin, C. Fu, H. Shen, and W. Cheng. (2024). Deleting IP6K1 stabilizes neuronal sodium-potassium pumps and suppresses excitability. Mol Brain 17: 8.
Justesen, B.H., R.W. Hansen, H.J. Martens, L. Theorin, M.G. Palmgren, K.L. Martinez, T.G. Pomorski, and A.T. Fuglsang. (2013). Active plasma membrane P-type H+-ATPase reconstituted into nanodiscs is a monomer. J. Biol. Chem. 288: 26419-26429.
Kabashima, Y., H. Ogawa, R. Nakajima, and C. Toyoshima. (2020). What ATP binding does to the Ca pump and how nonproductive phosphoryl transfer is prevented in the absence of Ca. Proc. Natl. Acad. Sci. USA 117: 18448-18458.
Kalavacherla, T., S. Buschmann, E.S.M. Schleker, H. Michel, and C. Reinhart. (2023). Purification and characterization of eukaryotic ATP-dependent transporters homologously expressed in Pichia pastoris for structural studies by cryo-electron microscopy. Protein Expr Purif 204: 106230.
Kamrul Huda, K.M., S. Yadav, M.S. Akhter Banu, D.K. Trivedi, and N. Tuteja. (2013). Genome-wide analysis of plant-type II Ca2+ATPases gene family from rice and Arabidopsis: potential role in abiotic stresses. Plant Physiol. Biochem 65: 32-47.
Kanai, R., F. Cornelius, B. Vilsen, and C. Toyoshima. (2022). Cryoelectron microscopy of Na,K-ATPase in the two E2P states with and without cardiotonic steroids. Proc. Natl. Acad. Sci. USA 119: e2123226119.
Kanai, R., N. Tsunekawa, F. Cornelius, B. Vilsen, and C. Toyoshima. (2025). How palytoxin transforms the Na,K pump into a cation channel. Proc. Natl. Acad. Sci. USA 122: e2506450122.
Karjalainen E.L., K. Hauser, A. Barth. (2007). Proton paths in the sarcoplasmic reticulum Ca2+-ATPase. Biochim Biophys Acta. 1767: 1310-1318.
Kim, H., T. Kim, B.C. Jeong, I.T. Cho, D. Han, N. Takegahara, T. Negishi-Koga, H. Takayanagi, J.H. Lee, J.Y. Sul, V. Prasad, S.H. Lee, and Y. Choi. (2013). Tmem64 modulates calcium signaling during RANKL-mediated osteoclast differentiation. Cell Metab 17: 249-260.
Kinoshita, P.F., A.M.M. Orellana, V.W. Nakao, N.M. de Souza Port''s, L.E.M. Quintas, E.M. Kawamoto, and C. Scavone. (2022). The Janus face of ouabain in Na /K -ATPase and calcium signalling in neurons. Br J Pharmacol 179: 1512-1524.
Kırımtay, K., B. Temizci, M. Gültekin, Z. Yapıcı, and A. Karabay. (2021). Novel mutations in ATP13A2 associated with mixed neurological presentations and iron toxicity due to nonsense-mediated decay. Brain Res 1750: 147167.
Knez, J., E. Salvi, V. Tikhonoff, K. Stolarz-Skrzypek, A. Ryabikov, L. Thijs, D. Braga, M. Kloch-Badelek, S. Malyutina, E. Casiglia, D. Czarnecka, K. Kawecka-Jaszcz, D. Cusi, T. Nawrot, J.A. Staessen, and T. Kuznetsova. (2014). Left ventricular diastolic function associated with common genetic variation in ATP12A in a general population. BMC Med Genet 15: 121.
Kobayashi, C., Y. Matsunaga, J. Jung, and Y. Sugita. (2021). Structural and energetic analysis of metastable intermediate states in the E1P-E2P transition of Ca-ATPase. Proc. Natl. Acad. Sci. USA 118:.
Kopec W., Loubet B., Poulsen H. and Khandelia H. (2014). Molecular mechanism of Na(+),K(+)-ATPase malfunction in mutations characteristic of adrenal hypertension. Biochemistry. 53(4):746-54.
Koyama, E., L. Yao, C. Saunders, C. Mundy, S.E. Catheline, M. Kim, C. Song, F. Long, and M. Pacifici. (2025). Synovial joint cavitation during limb skeletogenesis entails Na/K-ATPase ion pump expression and osmoregulatory activity. Development 152:.
Kraev A., N. Kraev, E. Carafoli. (1999). Identification and functional expression of the plasma membrane calcium ATPase gene family from Caenorhabditis elegans. J. Biol. Chem. 274: 4254-4258.
Kristensen, M. and C. Juel. (2010). Na+,K+-ATPase Na+ affinity in rat skeletal muscle fiber types. J. Membr. Biol. 234: 35-45.
Kühlbrandt, W., J. Zeelen, and J. Dietrich. (2002). Structure, mechanism, and regulation of the Neurospora plasma membrane H+-ATPase. Science 297: 1692-1696.
Kühlbrandt, W., M. Auer, and G.A. Scarborough. (1998). Structure of the P-type ATPases. Curr. Opin. Struc. Biol. 8: 510-516.
Kumar, N., R. Mishra, A. Rohatgi, and A. Bargali. (2024). Neurological Wilson''s disease without hepatic involvement in an adolescent female. BMJ Case Rep 17:.
Ladefoged, L.K., B. Schiøtt, and N.U. Fedosova. (2021). Beneficent and Maleficent Effects of Cations on Bufadienolide Binding to Na,K-ATPase. J Chem Inf Model 61: 976-986.
Lauer Júnior, C.M., D. Bonatto, A.A. Mielniczki-Pereira, A.Z. Schuch, J.F. Dias, M.L. Yoneama, and J.A. Pêgas Henriques. (2008). The Pmr1 protein, the major yeast Ca2+-ATPase in the Golgi, regulates intracellular levels of the cadmium ion. FEMS Microbiol. Lett. 285: 79-88.
Laursen, M., J.L. Gregersen, L. Yatime, P. Nissen, and N.U. Fedosova. (2015). Structures and characterization of digoxin- and bufalin-bound Na+,K+-ATPase compared with the ouabain-bound complex. Proc. Natl. Acad. Sci. USA 112: 1755-1760.
Leedjärv, A., A. Ivask, and M. Virta. (2008). Interplay of different transporters in the mediation of divalent heavy metal resistance in Pseudomonas putida KT2440. J. Bacteriol. 190: 2680-2689.
Leite, J.A., T.J. Isaksen, A. Heuck, C. Scavone, and K. Lykke-Hartmann. (2020). The α Na/K-ATPase isoform mediates LPS-induced neuroinflammation. Sci Rep 10: 14180.
Lekeux, G., J.M. Crowet, C. Nouet, M. Joris, A. Jadoul, B. Bosman, M. Carnol, P. Motte, L. Lins, M. Galleni, and M. Hanikenne. (2018). Homology modeling and in vivo functional characterization of the zinc permeation pathway in a heavy metal P-type ATPase. J Exp Bot. [Epub: Ahead of Print]
León-Torres, A., L. Novoa-Aponte, and C.Y. Soto. (2015). CtpA, a putative Mycobacterium tuberculosis P-type ATPase, is stimulated by copper (I) in the mycobacterial plasma membrane. Biometals 28: 713-724.
Lescasse, R., J. Grisvard, G. Fryd, A. Fleury-Aubusson, and A. Baroin-Tourancheau. (2005). Proposed function of the accumulation of plasma membrane-type Ca2+-ATPase mRNA in resting cysts of the ciliate Sterkiella histriomuscorum. Eukaryot. Cell. 4: 103-110.
Lewinson, O., A.T. Lee, and D.C. Rees. (2009). A P-type ATPase importer that discriminates between essential and toxic transition metals. Proc. Natl. Acad. Sci. USA 106: 4677-4682.
Li, J., D. Xu, C. Shi, C. Cheng, Z. Xu, X. Gao, and Y. Cheng. (2024). Alarin regulates RyR2 and SERCA2 to improve cardiac function in heart failure with preserved ejection fraction. Eur J Histochem 68:.
Li, J., Y. Zhao, and N. Wang. (2023). Physiological and Pathological Functions of TMEM30A: An Essential Subunit of P4-ATPase Phospholipid Flippases. J Lipids 2023: 4625567.
Li, K., C. Guo, J. Ruan, B. Ning, C.K. Wong, H. Shi, and J. Gu. (2023). Cadmium Disrupted ER Ca Homeostasis by Inhibiting SERCA2 Expression and Activity to Induce Apoptosis in Renal Proximal Tubular Cells. Int J Mol Sci 24:.
Li, L., I. Verstraeten, M. Roosjen, K. Takahashi, L. Rodriguez, J. Merrin, J. Chen, L. Shabala, W. Smet, H. Ren, S. Vanneste, S. Shabala, B. De Rybel, D. Weijers, T. Kinoshita, W.M. Gray, and J. Friml. (2021). Cell surface and intracellular auxin signalling for H fluxes in root growth. Nature 599: 273-277.
Li, P., K. Wang, N. Salustros, C. Grønberg, and P. Gourdon. (2021). Structure and transport mechanism of P5B-ATPases. Nat Commun 12: 3973.
Li, S., X. Li, S. Li, Y. Liu, T. Zang, M. Hao, L. Zhang, L. Huang, B. Jiang, Z. Yuan, X. Chen, X. Chen, D. Liu, and S. Ning. (2023). Variation in the tonoplast cadmium transporter heavy metal ATPase 3 (HMA3) homolog gene in Aegilops tauschii. PLoS One 18: e0279707.
Li, T., Y. Zhang, H. Li, H. Zhang, J. Xie, Z. Li, K. Zhang, Y. Yu, and L. Mei. (2024). Bufalin CaCO Nanoparticles Triggered Pyroptosis through Calcium Overload via Na/Ca Exchanger Reverse for Cancer Immunotherapy. Nano Lett 24: 12691-12700.
Li, X., B. Zhang, P. Ma, R. Cao, X. Yang, and J. Dong. (2021). Plasma Membrane H-ATPase Negatively Regulates the Biosynthesis of Tanshinones in. Int J Mol Sci 22:.
Li, Z. and S.A. Langhans. (2015). Transcriptional regulators of Na,K-ATPase subunits. Front Cell Dev Biol 3: 66.
Li, Z. and Z. Xie. (2009). The Na/K-ATPase/Src complex and cardiotonic steroid-activated protein kinase cascades. Pflugers Arch 457: 635-644.
Liang F., K.W. Cunningham, J.F. Harper, H. Sze. (1997). ECA1 complements yeast mutants defective in Ca2+ pumps and encodes an endoplasmic reticulum-type Ca2+-ATPase in Arabidopsis thaliana.
Liang, J., M. Zhang, M. Lu, Z. Li, X. Shen, M. Chou, and G. Wei. (2016). Functional characterization of a csoR-cueA divergon in Bradyrhizobium liaoningense CCNWSX0360, involved in copper, zinc and cadmium cotolerance. Sci Rep 6: 35155.
Liang, Y., R. Ormazabal-Toledo, S. Yao, Y.S. Shi, R. Herrera-Molina, D. Montag, and X. Lin. (2024). Deafness causing neuroplastin missense variants fail to promote plasma membrane Ca-ATPase levels and Ca transient regulation in brain neurons. J. Biol. Chem. 300: 107474.
Lima, S., J. Matinha-Cardoso, J. Giner-Lamia, N. Couto, C.C. Pacheco, F.J. Florencio, P.C. Wright, P. Tamagnini, and P. Oliveira. (2022). Extracellular vesicles as an alternative copper-secretion mechanism in bacteria. J Hazard Mater 431: 128594.
Limonta, M., S. Romanowsky, C. Olivari, M.C. Bonza, L. Luoni, A. Rosenberg, J.F. Harper, and M.I. De Michelis. (2014). ACA12 is a deregulated isoform of plasma membrane Ca²⁺-ATPase of Arabidopsis thaliana. Plant Mol. Biol. 84: 387-397.
Lin, X., M.G.K. Brunk, P. Yuanxiang, A.W. Curran, E. Zhang, F. Stöber, J. Goldschmidt, E.D. Gundelfinger, M. Vollmer, M.F.K. Happel, R. Herrera-Molina, and D. Montag. (2021). Neuroplastin expression is essential for hearing and hair cell PMCA expression. Brain Struct Funct 226: 1533-1551.
Liou, A.Y., L.L. Molday, J. Wang, J.P. Andersen, and R.S. Molday. (2019). Identification and functional analyses of disease-associated P4-ATPase phospholipid flippase variants in red blood cells. J. Biol. Chem. 294: 6809-6821.
Liu J. and Xie ZJ. (2010). The sodium pump and cardiotonic steroids-induced signal transduction protein kinases and calcium-signaling microdomain in regulation of transporter trafficking. Biochim Biophys Acta. 1802(12):1237-45.
Liu, T., H. Reyes-Caballero, C. Li, R.A. Scott, and D.P. Giedroc. (2007). Multiple metal binding domains enhance the Zn(II) selectivity of the divalent metal ion transporter AztA. Biochemistry 46: 11057-11068.
Liu, X., C. Wang, B. Yan, L. Lyu, H.E. Takiff, and Q. Gao. (2020). The potassium transporter KdpA affects persister formation by regulating ATP levels in. Emerg Microbes Infect 9: 129-139.
Liu, Y., S. Sitaraman, and A. Chang. (2006). Multiple degradation pathways for misfolded mutants of the yeast plasma membrane ATPase, Pma1. J. Biol. Chem. 281: 31457-31466.
Lopes da Fonseca, T., A. Correia, W. Hasselaar, H.C. van der Linde, R. Willemsen, and T.F. Outeiro. (2013). The zebrafish homologue of Parkinson's disease ATP13A2 is essential for embryonic survival. Brain Res Bull 90: 118-126.
Lopez-Marques RL., Poulsen LR., Bailly A., Geisler M., Pomorski TG. and Palmgren MG. (2015). Structure and mechanism of ATP-dependent phospholipid transporters. Biochim Biophys Acta. 1850(3):461-75.
López-Marqués, R.L., L.R. Poulsen, S. Hanisch, K. Meffert, M.J. Buch-Pedersen, M.K. Jakobsen, T.G. Pomorski, and M.G. Palmgren. (2010). Intracellular targeting signals and lipid specificity determinants of the ALA/ALIS P4-ATPase complex reside in the catalytic ALA α-subunit. Mol. Biol. Cell 21: 791-801.
Lowe J., A. Vieyra, P. Catty, F. Guillain, E. Mintz, M. Cuillel. (2004). A mutational study in the transmembrane domain of Ccc2p, the yeast Cu(I)-ATPase, shows different roles for each Cys-Pro-Cys cysteine. J. Biol. Chem. 279: 25986-25994.
Lu, Z.K., J. Cheng, S.M. Li, Y.T. Lin, W. Zhang, X.Z. Li, H.Y. Sheng, X.J. Mao, H.F. Mei, R.D. Zheng, C.L. Liang, M.Y. Jiang, Y.L. Huang, L. Liu, and C.H. Zeng. (2022). [Phenotypes and ATP7B gene variants in 316 children with Wilson disease]. Zhonghua Er Ke Za Zhi 60: 317-322.
Lübben, M., J. Güldenhaupt, M. Zoltner, K. Deigweiher, P. Haebel, C. Urbanke, and A.J. Scheidig. (2007). Sulfate acts as phosphate analog on the monomeric catalytic fragment of the CPx-ATPase CopB from Sulfolobus solfataricus. J. Mol. Biol. 369: 368-385.
Luo S., F.A. Ruiz, S.N. Moreno. (2005). The acidocalcisome Ca2+-ATPase (TgA1) of Toxoplasma gondii is required for polyphosphate storage, intracellular calcium homeostasis and virulence. Mol. Microbiol. 55: 1034-1045.
Luo, S., J. Fang, and R. Docampo. (2006). Molecular characterization of Trypanosoma brucei P-type H+-ATPases. J. Biol. Chem. 281: 21963-21973.
Luo, Y., A.T. Pezacki, C.D. Matier, and W.X. Wang. (2024). A novel route of intercellular copper transport and detoxification in oyster hemocytes. J Hazard Mater 476: 135003.
Lüttmann, D., R. Heermann, B. Zimmer, A. Hillmann, I.S. Rampp, K. Jung, and B. Görke. (2009). Stimulation of the potassium sensor KdpD kinase activity by interaction with the phosphotransferase protein IIA(Ntr) in Escherichia coli. Mol. Microbiol. 72: 978-994.
Lüttmann, D., Y. Göpel, and B. Görke. (2015). Cross-Talk between the Canonical and the Nitrogen-Related Phosphotransferase Systems Modulates Synthesis of the KdpFABC Potassium Transporter in Escherichia coli. J. Mol. Microbiol. Biotechnol. 25: 168-177.
Ma, Y., F. Li, Y. Yi, X. Wang, T. Li, X. Wang, H. Sun, L. Li, M. Ren, S. Han, L. Zhang, Y. Chen, H. Tang, H. Jia, and J. Li. (2023). Hydrogen sulfide improves salt tolerance through persulfidation of PMA1 in Arabidopsis. Plant Cell Rep. [Epub: Ahead of Print]
MacLennan, D.H., W.J. Rice, and N.M. Green. (1997). The mechanism of Ca2+ transport by sarco(endo)plasmic reticulum Ca2+-ATPases. J. Biol. Chem. 272: 28815-28818.
Mahato, D.R. and M. Andersson. (2023). Dynamic lipid interactions in the plasma membrane Na,K-ATPase. Biochim. Biophys. Acta. Mol. Cell Res 119545. [Epub: Ahead of Print]
Mahmmoud, Y.A. (2008a). Capsazepine, a synthetic vanilloid that converts the Na, K-ATPase to Na-ATPase. Proc. Natl. Acad. Sci. U.S.A. 105: 1757-1761.
Mahmmoud, Y.A. (2008b). Capsaicin stimulates uncoupled ATP hydrolysis by the sarcoplasmic reticulum calcium pump. J. Biol. Chem. 283: 21418-21426.
Mana-Capelli, S., A.K. Mandal, and J.M. Argüello. (2003). Archaeoglobus fultcidus CopB is a thermophilic Cu2+-ATPase. Functional role if its histidine-rich N-terminal metal binding domain. J. Biol. Chem. 278: 40534-40541.
Mandal, A.K., W.D. Cheung, and J.M. Argüello. (2002). Characterization of a thermophilic P-type Ag+/Cu+-ATPase from the extremophile Archaeoglobus fultcidus. J. Biol. Chem. 277: 7201-7208.
Mangialavori, I., M.R. Montes, R.C. Rossi, N.U. Fedosova, and J.P. Rossi. (2011). Dynamic lipid-protein stoichiometry on E1 and E2 conformations of the Na+/K+ -ATPase. FEBS Lett. 585: 1153-1157.
Manoj, K.M., D.A. Gideon, N.M. Bazhin, H. Tamagawa, V. Nirusimhan, M. Kavdia, and L. Jaeken. (2023). Na,K-ATPase: A murzyme facilitating thermodynamic equilibriums at the membrane-interface. J Cell Physiol 238: 109-136.
Mateeva, T., M. Klähn, and E. Rosta. (2021). Structural Dynamics and Catalytic Mechanism of ATP13A2 (PARK9) from Simulations. J Phys Chem B 125: 11835-11847.